fenoxycarb
Homo sapiens, Comparative Toxicogenomics Database, MeSH C052034

Fenoxycarb results in decreased activity of protein:
- ABCB1 (PMID 21783720)

Fenoxycarb results in increased activity of protein:
- NR1I3 (PMID 28927721)

Interactions in context:
- fenoxycarb inhibits the reaction [ABCB1 protein results in increased transport of calcein AM] (PMID 21783720)
